Biotin-Responsive Encephalopathy
Organism: Homo sapiens
Source: DisGeNet, disease

Members (17):
- AFG3L2, ATN1, CERS1, CHD2, CLN6, EPM2A, GOSR2, KCNC1, LMNB2, NEU1, NHLRC1, PRDM8, PRNP, SACS, SERPINI1, TBC1D24, TSC1